EC 1.1.1.B4: (R)-specific secondary alcohol dehydrogenase (NADH) (BRENDA) (part 1 of 2)
Synonyms: (R)-1-phenylethanolsynthase, (R)-epinephrine dehydrogenase, ADH, ADH1, ADH2, ADHTt, carbonyl reductase, carbonyl reductase (NADH, specific for (S)-configuration of alcohol), CHY1186, CpCR, mLDH, More, RPES, SADH, SDR, secondary alcohol dehydrogenase, short chain dehydrogenase, short-chain NAD(H)-dependent alcohol dehydrogenase
BRENDA pathways: ethanol fermentation; non-pathway related; propanol degradation
KEGG pathways: Biosynthesis of secondary metabolites; Butanoate metabolism; Fatty acid degradation; Glycolysis / Gluconeogenesis; Methane metabolism; Microbial metabolism in diverse environments; Propanoate metabolism; Pyruvate metabolism
MetaCyc pathways: (S)-propane-1,2-diol degradation; acetaldehyde biosynthesis I; acetone degradation I (to methylglyoxal); acetone degradation II (to acetoacetate); acetone degradation III (to propane-1,2-diol); acetylene degradation (anaerobic); butanol and isobutanol biosynthesis (engineered); ethanol degradation I; ethanol degradation II; ethanolamine utilization; heterolactic fermentation; isopropanol biosynthesis (engineered); methanol oxidation to carbon dioxide; methanol oxidation to formaldehyde II; mixed acid fermentation; propane degradation I; propane degradation II; pyruvate fermentation to butanol I; pyruvate fermentation to butanol II (engineered); pyruvate fermentation to ethanol I; pyruvate fermentation to ethanol II; pyruvate fermentation to ethanol III; superpathway of fermentation (Chlamydomonas reinhardtii)

Pennacchio, A.; Pucci, B.; Secundo, F.; La Cara, F.; Rossi, M.; Raia, C.A. Purification and characterization of a novel recombinant highly enantioselective short-chain NAD(H)-dependent alcohol dehydrogenase from Thermus thermophilus (2008), Appl. Environ. Microbiol., 74, 3949-3958.
Organisms: Thermus thermophilus
Substrates and products: (R)-(trifluoromethyl)benzyl alcohol + NADH + H+ <=> ? (93% ethanoselective reaction); 2,2,2-trifluoroacetophenone + NADH + H+ <=> (1R)-2,2,2-trifluoro-1-phenylethanol + NAD+ (completely enantioselective reaction); ethyl (R)-mandelate + NADH + H+ <=> ethyl benzoylformate + NAD+ (95% ethanoselective reaction); ethyl benzoylformate + NADH + H+ <=> ethyl (R)-mandelate + NAD+ (completely enantioselective reaction; product: 95% enantiomeric excess after 6 h at 50°C); methyl (R)-mandelate + NADH + H+ <=> methyl benzoylformate + NAD+ (92% ethanoselective reaction); methyl benzoylformate + NADH + H+ <=> methyl (R)-mandelate + NAD+ (completely enantioselective reaction; product: 92% enantiomeric excess after 6 h at 50°C); substrate specificity of ADHTt in the oxidation and the reduction reactions depends on the substrate, cf. (S)-1-phenylethanol dehydrogenase, detailed overview. The enzyme shows a high reduction rate with halogenated aryl ketones, such as 2,2,2-trifluoroacetophenone, 2-chloroacetophenone, and 4-chlorobutyrophenone, and with aryl diketones, such as 1-phenyl-1,2-propanedione, although it is not active on benzil, i.e. diphenylethanedione. ADHTt proves to be very effective in reducing aryl alpha-keto esters, although it is not active on aliphatic alpha-keto esters and aryl beta-keto ester. Critical role of the D37 residue in discriminating NAD(H) from NADP(H)
Cofactors: the enzyme shows no activity with NADP(H); NAD+ (critical role of the D37 residue in discriminating NAD(H) from NADP(H)); NADH (critical role of the D37 residue in discriminating NAD(H) from NADP(H))
Metals and ions: EDTA (activates to 127% activity compared to the control activity at 1 mM and to 163% at 10 mM); K+ (activates to 167% activity compared to the control activity at 1 mM and to 193% at 100 mM); Li+ (activates to 127% activity compared to the control activity at 1 mM and to 178% at 100 mM); Na+ (activates to 179 at 100 mM); Zn2+ (activates to 114% activity compared to the control activity at 1 mM)
Activators (+): o-phenanthroline (activates to 108% activity compared to the control activity at 0.1 mM and to 109% at 1 mM)
Inhibitors (-): 1-butyl-3-methylimidazolium tetrafluoroborate (65% inhibition at 2 mM); Ca2+ (10% inhibition at 1 mM and 30% at 100 mM); Cu2+ (23% inhibition at 1 mM); Hg2+ (67% inhibition at 1 mM); iodoacetate (5% inhibition at 1 mM); Mg2+ (33% inhibition at 100 mM); no effects by 5 mM 2-mercaptoethanol
KM: kinetics and substrate specificity, overview; 0.035 mM for NADH (pH 6.0, 65°C, recombinant enzyme, reduction reaction); 0.24 mM for NAD+ (pH 6.0, 65°C, recombinant enzyme, reduction reaction); 1 mM for ethylbenzoylformate (pH 6.0, 65°C, recombinant enzyme, reduction reaction); 11.2 mM for 2,2,2-trifluoroacetophenone (pH 6.0, 65°C, recombinant enzyme, reduction reaction)
kcat: 0.84 s-1 for NAD+ (pH 6.0, 65°C, recombinant enzyme, reduction reaction); 25.5 s-1 for 2,2,2-trifluoroacetophenone (pH 6.0, 65°C, recombinant enzyme, reduction reaction); 50.1 s-1 for ethylbenzoylformate (pH 6.0, 65°C, recombinant enzyme, reduction reaction); 52.4 s-1 for NADH (pH 6.0, 65°C, recombinant enzyme, reduction reaction)
Subunits: tetramer (4 * 26961, recombinant enzyme, mass spectrometry, 4 * 26000, recombinant enzyme, SDS-PAGE)
Molecular weight: 26000 Da (4 * 26961, recombinant enzyme, mass spectrometry, 4 * 26000, recombinant enzyme, SDS-PAGE); 26961 Da (4 * 26961, recombinant enzyme, mass spectrometry, 4 * 26000, recombinant enzyme, SDS-PAGE); 71000 Da (about, recombinant enzyme, gel filtration in absence of NaCl); 105000 Da (about, recombinant enzyme, gel filtration in presence of 0.15 M NaCl)
pH optimum: 6 (reduction reaction); 10 (oxidation reaction)
pH range: 6-7.7 (reduction reaction, high activity); 9-10 (oxidation reaction, high activity)
Temperature optimum: 60 °C (oxidation reaction); 65 °C (reduction reaction)
Temperature range: 25-73 °C (the enzyme displays activity at temperatures up to 73°C)
Thermal stability: 50 °C (24 h, purified recombinant enzyme, 142% inactivation); 60 °C (24 h, purified recombinant enzyme, 134% inactivation); 70 °C (24 h, purified recombinant enzyme, 107% inactivation); 90 °C (30 min, purified recombinant enzyme, 50% inactivation)
Organic solvents: the enzyme shows a good tolerance to common organic solvents
Cloning: expression in Escherichia coli strain BL21(DE3)
Purification: recombinant enzyme 11fold to homogeneity from Escherichia coli strain BL21(DE3) by heat denaturation of host proteins, anion exchange chromatography and gel filtration
Application: synthesis (the enzym is useful in production of chiral compounds for organic synthesis)
Names used: ADHTt; the enzyme belongs to the short-chain dehydrogenase/reductase, SDR, superfamily; short-chain NAD(H)-dependent alcohol dehydrogenase

Isobe, K.; Wakao, N. Thermostable NAD+-dependent (R)-specific secondary alcohol dehydrogenase from cholesterol-utilizing Burkholderia sp. AIU 652 (2003), J. Biosci. Bioeng., 96, 387-393.
Organisms: Burkholderia sp., Burkholderia sp. AIU 652
Protein: growth on cholesterol or propanol as sole carbon source [Burkholderia sp., Burkholderia sp. AIU 652]
Substrates and products: (R)-1,3-butanediol + NAD+ <=> ? [Burkholderia sp.]; (R)-2-butanol + NAD+ <=> 2-butanone + NADH + H+ [Burkholderia sp.]; (S)-1,3-butanediol + NAD+ <=> ? [Burkholderia sp.]; 1,2-butanediol + NAD+ <=> ? + NADH (20% of the activity with 2-propanol) [Burkholderia sp.]; 1,2-propanediol + NAD+ <=> ? + NADH (45% of the activity with 2-propanol) [Burkholderia sp.]; 1,3-butanediol + NAD+ <=> ? + NADH (126% of the activity with 2-propanol) [Burkholderia sp.]; 1-butanol + NAD+ <=> butanal + NADH (11% of the activity with 2-propanol) [Burkholderia sp., Burkholderia sp. AIU 652]; 1-propanol + NAD+ <=> propanal + NADH (9% of the activity with 2-propanol) [Burkholderia sp.]; 2,3-butanediol + NAD+ <=> ? + NADH (73% of the activity with 2-propanol) [Burkholderia sp., Burkholderia sp. AIU 652]; 2-butanol + NAD+ <=> 2-butanone + NADH ((R)-isomer is preferred over (S)-isomer) [Burkholderia sp.]; 2-butanone + NADH -> (S)-2-hydroxybutane + NAD+ [Burkholderia sp.]; 2-butanone + NADH <=> 2-butanol + NAD+ (83% of the activity with acetone) [Burkholderia sp.]; 2-pentanol + NAD+ <=> 2-pentanone + NADH (46% of the activity with 2-propanol) [Burkholderia sp., Burkholderia sp. AIU 652]; 2-pentanone + NADH + H+ <=> 2-pentanol + NAD+ (44% of the activity with acetone) [Burkholderia sp.]; 2-propanol + NAD+ <=> acetone + NADH ((R)-isomer is preferred over (S)-isomer) [Burkholderia sp., Burkholderia sp. AIU 652]; 3-pentanol + NAD+ <=> 3-pentanone + NADH (23% of the activity with 2-propanol) [Burkholderia sp.]; 3-pentanone + NADH <=> 3-pentanol + NAD+ (16% of the activity with acetone) [Burkholderia sp.]; 4-hydroxy-2-butanone + NADH <=> ? + NAD+ (95% of the activity with acetone) [Burkholderia sp.]; acetone + NADH <=> 2-propanol + NAD+ [Burkholderia sp.]; ethanol + NAD+ <=> ethanal + NADH (4% of the activity with 2-propanol) [Burkholderia sp., Burkholderia sp. AIU 652]; hydroxyacetone + NADH <=> ? + NAD+ (92% of the activity with acetone) [Burkholderia sp.]; methylpyruvate + NADH <=> ? + NAD+ (64% of the activity with acetone) [Burkholderia sp.]
Cofactors: no cofactor: NADP+ [Burkholderia sp.]; NAD+ [Burkholderia sp.]; NADH [Burkholderia sp.]
Inhibitors (-): 8-hydroxyquinoline (1 mM, 55% residual activity) [Burkholderia sp.]; alpha,alpha'-dipyridyl (1 71, 43% residual activity) [Burkholderia sp.]; FeCl2 (1 mM, 81% residual activity) [Burkholderia sp.]; o-phenanthroline (1 mM, 43% residual activity) [Burkholderia sp.]; p-chloromercuribenzoate (1 mM, 4% residual activity) [Burkholderia sp.]; ZnCl2 (1 mM, 73% residual activity) [Burkholderia sp.]
KM: 0.01 mM for NADH (pH 6.0, 30°C) [Burkholderia sp.]; 0.04 mM for 2-butanone (pH 6.0, 30°C) [Burkholderia sp.]; 0.045 mM for (R)-2-butanol (pH 8.5, 30°C) [Burkholderia sp.]; 0.065 mM for 2-butanol (pH 8.5, 30°C) [Burkholderia sp.]; 0.065 mM for acetone (pH 6.0, 30°C) [Burkholderia sp.]; 0.11 mM for 2-propanol (pH 8.5, 30°C) [Burkholderia sp.]; 0.15 mM for NAD+ (pH 8.5, 30°C) [Burkholderia sp.]; 0.35 mM for (S)-2-butanol (pH 8.5, 30°C) [Burkholderia sp.]; 0.76 mM for 3-Pentanol (pH 8.5, 30°C) [Burkholderia sp.]; 0.84 mM for 2-Pentanol (pH 8.5, 30°C) [Burkholderia sp.]; 4 mM for 1-propanol (pH 8.5, 30°C) [Burkholderia sp.]; 5.4 mM for (R)-1,3-butanediol (pH 8.5, 30°C) [Burkholderia sp.]; 6.5 mM for ethanol (pH 8.5, 30°C) [Burkholderia sp.]; 10 mM for 1-butanol (pH 8.5, 30°C) [Burkholderia sp.]; 52 mM for (S)-1,3-butanediol (pH 8.5, 30°C) [Burkholderia sp.]
Specific activity: 104 µmol/min/mg (pH 8.5, 30°C, substrate 2-propanol) [Burkholderia sp.]
Subunits: tetramer (4 * 37000, SDS-PAGE) [Burkholderia sp.]
Molecular weight: 37000 Da (4 * 37000, SDS-PAGE) [Burkholderia sp.]; 150000 Da (gel filtration) [Burkholderia sp.]
pH optimum: 8 (reduction) [Burkholderia sp.]; 8.5 (oxidation, phosphate buffer) [Burkholderia sp.]; 9 (and above, oxidation, Tris buffer) [Burkholderia sp.]
Temperature optimum: 70 °C [Burkholderia sp.]
pI: 5.4 (isoelectric focusing) [Burkholderia sp.]
Thermal stability: 70 °C (60 min, pH 7.0, 60% residual activity) [Burkholderia sp.]
Names used: carbonyl reductase (NADH, specific for (S)-configuration of alcohol) [Burkholderia sp.]

Bradshaw, C.W.; Fu, H.; Shen, G.-J.; Wong, C.-H A Pseudomonas sp. alcohol dehydrogenase with broad substrate specificity and unusual stereospecificity for organic synthesis (1992), J. Org. Chem., 57, 1526-1532.
Organisms: Pseudomonas sp., Pseudomonas sp. PED
Protein: growth on 1-phenyl-1,2-ethanediol as sole carbon source [Pseudomonas sp., Pseudomonas sp. PED]
Reaction and mechanism: (R)-R-CHOH-R' + NAD+ = R-CO-R' + NADH + H+ (kinetic mechanism is ordered bi-bi with the cofactor binding first and releasing last. The enzyme transfers the pro-R hydride of NADH to the si face of carbonyl compounds to yield (R)-alcohols) [Pseudomonas sp.]
Substrates and products: 1-(2-phenylcyclopropyl)ethanone + NADH <=> (1R)-1-(2-phenylcyclopropyl)ethanol + NAD+ (product: 18% of the activity with 1-phenylpropane-1,2-dione) [Pseudomonas sp., Pseudomonas sp. PED]; 1-chloropentane-2,4-dione + NADH -> (4R)-5-chloro-4-hydroxypentan-2-one + NAD+ (product: 76% yield, 98% enantiomeric excess) [Pseudomonas sp., Pseudomonas sp. PED]; 1-phenoxypropan-2-one + NADH <=> (2R)-1-phenoxypropan-2-ol + NAD+ (product: 21% of the activity with 1-phenylpropane-1,2-dione) [Pseudomonas sp., Pseudomonas sp. PED]; 1-phenylethanone + NADH -> (1R)-1-phenylethanol + NAD+ (product: 34% yield, 94% enantiomeric excess) [Pseudomonas sp., Pseudomonas sp. PED]; 1-phenylpropane-1,2-dione + NADH -> (1S)-1-hydroxy-1-phenylpropan-2-one + NAD+ (product: 83% yield, 86% enantiomeric excess) [Pseudomonas sp., Pseudomonas sp. PED]; 1-phenylpropane-1,2-dione + NADH <=> ? + NAD+ [Pseudomonas sp.]; 2,2,2-trifluoro-1-phenylethanone + NADH + H+ <=> (1R)-2,2,2-trifluoro-1-phenylethanol + NAD+ (product: 21% of the activity with 1-phenylpropane-1,2-dione) [Pseudomonas sp.]; 2,2,2-trifluoro-1-phenylethanone + NADH + H+ -> (1S)-2,2,2-trifluoro-1-phenylethanol + NAD+ (product: 37% yield, 92% enantiomeric excess) [Pseudomonas sp.]; 2-butanone + NADH <=> (S)-2-hydroxybutane + NAD+ [Pseudomonas sp.]; 2-pentanone + NADH + H+ <=> (S)-2-hydroxypentane + NAD+ (6% of the activity with 2-butanone) [Pseudomonas sp.]; 2-propanol + NAD+ + H+ <=> acetone + NADH [Pseudomonas sp.]; 3-(dimethylamino)-1-phenylpropan-1-one + NADH <=> (1S)-3-dimethylamino-1-phenylpropan-1-ol + NAD+ (product: 24% of the activity with 1-phenylpropane-1,2-dione) [Pseudomonas sp.]; 3-chloro-pentane-2,4-dione + NADH <=> (4R)-3-chloro-4-hydroxypentan-2-one + NAD+ (336% of the activity with 2-butanone) [Pseudomonas sp.]; 4-phenylbutan-2-one + NADH <=> (2R)-4-phenylbutan-2-ol + NAD+ (product: 18% of the activity with 1-phenylpropane-1,2-dione) [Pseudomonas sp.]; 5-chloropentan-2-one + NADH -> (2S)-5-chloropentan-2-ol + NAD+ (product: 48% yield, 93% enantiomeric excess) [Pseudomonas sp.]; 6-methylhept-5-en-2-one + NADH -> (2S)-6-methylhept-5-en-2-ol + NAD+ (product: 51% yield, 97% enantiomeric excess) [Pseudomonas sp.]; methyl 3-oxobutanoate + NADH <=> methyl (3S)-3-hydroxybutanoate + NAD+ (135% of the activity with 2-butanone) [Pseudomonas sp.]; methyl oxo(phenyl)acetate + NADH -> methyl (2S)-hydroxy(phenyl)ethanoate + NAD+ (product: 79% yield, 98% enantiomeric excess) [Pseudomonas sp.]; pentane-2,4-dione + NADH <=> (4R)-4-hydroxypentan-2-one + NAD+ (32% of the activity with 2-butanone) [Pseudomonas sp.]
KM: 0.075 mM for 2-propanol [Pseudomonas sp.]; 0.525 mM for NAD+ [Pseudomonas sp.]
Specific activity: 36 µmol/min/mg (pH 8.5, 30°C, substrate 2-propanol) [Pseudomonas sp.]
pH optimum: 7.1 (reduction) [Pseudomonas sp.]; 8.5 (oxidation) [Pseudomonas sp.]

Nie, Y.; Xu, Y.; Yang, M.; Mu, X.Q. A novel NADH-dependent carbonyl reductase with unusual stereoselectivity for (R)-specific reduction from an (S)-1-phenyl-1,2-ethanediol-producing micro-organism: purification and characterization (2007), Lett. Appl. Microbiol., 44, 555-562.
Organisms: Candida parapsilosis
Substrates and products: 2-butanone + NAD+ -> 2-butanol + NADH + H+ (274% of the activity with beta-hydroxyacetophenone); 2-heptanone + NAD+ -> 2-heptanol + NADH + H+ (281% of the activity with beta-hydroxyacetophenone); 2-hexanone + NAD+ -> 2-hexanol + NADH + H+ (259% of the activity with beta-hydroxyacetophenone); 2-octanone + NAD+ -> 2-octanol + NADH + H+ (350% of the activity with beta-hydroxyacetophenone); 2-pentanone + NAD+ -> 2-pentanol + NADH + H+ (249% of the activity with beta-hydroxyacetophenone); 3-hexanone + NAD+ -> 3-hexanol + NADH + H+ (29% of the activity with beta-hydroxyacetophenone); 3-pentanone + NAD+ -> 3-pentanol + NADH + H+ (35% of the activity with beta-hydroxyacetophenone); acetone + NAD+ -> isopropanol + NADH + H+ (260% of the activity with beta-hydroxyacetophenone); acetophenone + NADH + H+ -> phenylethanol + NAD+ (171% of the activity with beta-hydroxyacetophenone); beta-hydroxyacetophenone + NAD+ -> (R)-1-phenyl-1,2-ethanediol + NADH + H+ (product: formation of (R)-enantiomner with 100% enantiomeric excess)
Cofactors: NAD+; NADH
Metals and ions: ZnSO4 (1mM, 135% of initial activity)
Inhibitors (-): CaCl2 (1 mM, 21% residual activity); CoCl2 (1 mM, 57% residual activity); CuSO4 (1 mM, complete loss of activity); EDTA (1 mM, 68% residual activity); FeCl3 (1 mM, 65% residual activity); FeSO4 (1 mM, complete loss of activity); MgSO4 (1 mM, 94% residual activity); MnSO4 (1 mM, 69% residual activity); NiCl2 (1 mM, 96% residual activity)
Specific activity: 14 µmol/min/mg (pH 6.0, 30°C)
Localisation: soluble
Subunits: monomer (x * 37500, SDS-PAGE)
Molecular weight: 35000 Da (gel filtration); 37500 Da (x * 37500, SDS-PAGE)
pH optimum: 6
Temperature optimum: 45 °C
Storage: 4°C, pH 6.0-8.0, 24 h, more than 90% residual activity

Pal, S.; Park, D.H.; Plapp, B.V. Activity of yeast alcohol dehydrogenases on benzyl alcohols and benzaldehydes: characterization of ADH1 from Saccharomyces carlsbergensis and transition state analysis (2009), Chem. Biol. Interact., 178, 16-23.
Organisms: Saccharomyces cerevisiae, Saccharomyces pastorianus, Saccharomyces pastorianus Y379-50
Substrates and products: (R)-2-butanol + NAD+ -> 2-butanone + NADH + H+ [Saccharomyces pastorianus, Saccharomyces cerevisiae, Saccharomyces pastorianus Y379-50]
Cofactors: NAD+ [Saccharomyces pastorianus, Saccharomyces cerevisiae]
Localisation: cytoplasm [Saccharomyces cerevisiae]
Names used: ADH1 [Saccharomyces pastorianus]; ADH1 (isozyme) [Saccharomyces cerevisiae]; ADH2 (isozyme) [Saccharomyces cerevisiae]

Pennacchio, A.; Esposito, L.; Zagari, A.; Rossi, M.; Raia, C.A. Role of Tryptophan 95 in substrate specificity and structural stability of Sulfolobus solfataricus alcohol dehydrogenase (2009), Extremophiles, 13, 751-761.
Organisms: Saccharolobus solfataricus
Substrates and products: (R)-2-butanol + NAD+ <=> 2-butanone + NADH + H+; (R)-2-pentanol + NAD+ <=> 2-pentanone + NADH + H+
Cofactors: NAD+
KM: 0.22 mM for (R)-2-pentanol (wild type enzyme, in 0.1 M glycine-NaOH buffer (pH 10.5), at 65°C); 0.41 mM for (R)-2-butanol (wild type enzyme, in 0.1 M glycine-NaOH buffer (pH 10.5), at 65°C); 11.7 mM for (R)-2-pentanol (mutant enzyme W95L/N249Y, in 0.1 M glycine-NaOH buffer (pH 10.5), at 65°C); 37.4 mM for (R)-2-butanol (mutant enzyme W95L/N249Y, in 0.1 M glycine-NaOH buffer (pH 10.5), at 65°C)
kcat: 1 s-1 for (R)-2-butanol (wild type enzyme, in 0.1 M glycine-NaOH buffer (pH 10.5), at 65°C); 1.1 s-1 for (R)-2-pentanol (wild type enzyme, in 0.1 M glycine-NaOH buffer (pH 10.5), at 65°C); 1.7 s-1 for (R)-2-butanol (mutant enzyme W95L/N249Y, in 0.1 M glycine-NaOH buffer (pH 10.5), at 65°C); 1.9 s-1 for (R)-2-pentanol (mutant enzyme W95L/N249Y, in 0.1 M glycine-NaOH buffer (pH 10.5), at 65°C)
Variants: W95L/N249Y (the mutant exhibits higher activity but decreased affinity toward aliphatic alcohols, aldehydes as well as NAD+ and NADH compared to the wild type enzyme, optimum pH is at about pH 8.6)
Cloning: expressed in Escherichia coli RB791 cells
Names used: ADH

Machielsen, R.; Looger, L.; Raedts, J.; Dijkhuizen, S.; Hummel, W.; Henneman, H.; Daussmann, T.; van der Oost, J. Cofactor engineering of Lactobacillus brevis alcohol dehydrogenase by computational design (2009), Eng. Life Sci., 9, 38-44.
Organisms: Levilactobacillus brevis
Substrates and products: acetophenone + NADH + H+ -> phenylethanol + NAD+; acetophenone + NADPH + H+ -> phenylethanol + NADP+
Cofactors: NADPH (clear preference for NADPH as cofactor. The phosphate group of NADPH interacts with both the side chains and main-chain amides of Arg38 and Thr15, stabilizing this cofactor significantly better than NADH)
KM: 0.017 mM for NADPH (wild-type, pH 6.5, 30°C); 0.028 mM for NADPH (mutant R38P, pH 5.5, 30°C); 0.12 mM for NADH (mutant R38P, pH 5.5, 30°C); 0.13 mM for NADH (wild-type, pH 6.5, 30°C)
kcat/KM: 75 mM-1 s-1 for NADH (wild-type, pH 6.5, 30°C); 300 mM-1 s-1 for NADH (mutant R38P, pH 5.5, 30°C); 5100 mM-1 s-1 for NADPH (mutant R38P, pH 5.5, 30°C); 9300 mM-1 s-1 for NADPH (wild-type, pH 6.5, 30°C)
Variants: A90S (activity with NADPH as cofactor decreased to about 50% of wild-type, activity with NADH strongly decreased); G37D/R38P (activity with NADH is decreased relative to Arg38Pro alone, but is higher than that of the wild-type enzyme); M140I (no activity with NADPH as cofactor); R38P (no activity with NADPH as cofactor, fourfold increase in activity with NADH); V112D (no activity with NADPH as cofactor, strongly decreased activity with NADH)
pH optimum: 5.5 (wild-type, cofactor NADH. Mutant R38P, both cofactors NADH and NADPH); 6-6.5 (wild-type, cofactor NADPH)
Thermal stability: 30 °C (wild-type, half-life 160 h, mutant R38P, half-life 220 h); 42 °C (wild-type, half-life 1.25 h, mutant R38P, half-life 3 h)
Cloning: expression in Escherichia coli

Zhou, S.; Zhang, S.C.; Lai, D.Y.; Zhang, S.L.; Chen, Z.M. Biocatalytic characterization of a short-chain alcohol dehydrogenase with broad substrate specificity from thermophilic Carboxydothermus hydrogenoformans (2013), Biotechnol. Lett., 35, 359-365.
Organisms: Carboxydothermus hydrogenoformans, Carboxydothermus hydrogenoformans DSM 6008
Protein: CHY_1186 (Q3ACV3) [Carboxydothermus hydrogenoformans, Carboxydothermus hydrogenoformans DSM 6008]
Substrates and products: 4-methylpentan-2-one + NADH + H+ -> 4-methylpentan-2-ol + NAD+ (46% of the activity with ethyl 2-oxopropanoate; product: chirality of the product not determined. The enzyme prouces ethyl (R)-mandelate from ethal benzoylformate) [Carboxydothermus hydrogenoformans, Carboxydothermus hydrogenoformans DSM 6008]; cycloheptanone + NADH + H+ -> cycloheptanol + NAD+ (69% of the activity with ethyl 2-oxopropanoate) [Carboxydothermus hydrogenoformans, Carboxydothermus hydrogenoformans DSM 6008]; ethyl 2-oxo-3-phenylpropanoate + NADH + H+ -> ethyl 2-hydroxy-3-phenylpropanoate + NAD+ (48% of the activity with ethyl 2-oxopropanoate; product: chirality of the product not determined. The enzyme prouces ethyl (R)-mandelate from ethal benzoylformate) [Carboxydothermus hydrogenoformans]; ethyl 2-oxo-4-phenylbutanoate + NADH + H+ -> ethyl 2-hydroxy-4-phenylbutanoate + NAD+ (135% of the activity with ethyl 2-oxopropanoate; product: chirality of the product not determined. The enzyme prouces ethyl (R)-mandelate from ethal benzoylformate) [Carboxydothermus hydrogenoformans]; ethyl 2-oxopropanoate + NADH + H+ -> ethyl 2-hydroxypropanoate + NAD+ (product: chirality of the product not determined. The enzyme prouces ethyl (R)-mandelate from ethal benzoylformate) [Carboxydothermus hydrogenoformans]; ethyl 3-oxohexanoate + NADH + H+ -> ethyl 3-hydroxyhexanoate + NAD+ (105% of the activity with ethyl 2-oxopropanoate; product: chirality of the product not determined. The enzyme prouces ethyl (R)-mandelate from ethal benzoylformate) [Carboxydothermus hydrogenoformans]; ethyl 4-chloro-3-oxobutanoate + NADH + H+ -> ethyl 4-chloro-3-hydroxybutanoate + NAD+ (129% of the activity with ethyl 2-oxopropanoate; product: chirality of the product not determined. The enzyme prouces ethyl (R)-mandelate from ethal benzoylformate) [Carboxydothermus hydrogenoformans, Carboxydothermus hydrogenoformans DSM 6008]; ethyl benzoylformate + NADH + H+ -> ethyl (R)-mandelate + NAD+ (270% of the activity with ethyl 2-oxopropanoate; product: 95% conversion with 99.9% enantiomeric excess) [Carboxydothermus hydrogenoformans, Carboxydothermus hydrogenoformans DSM 6008]; ethyl oxo(phenyl)acetate + NADH + H+ -> ethyl hydroxy(phenyl)acetate + NAD+ (270% of the activity with ethyl 2-oxopropanoate; product: chirality of the product not determined. The enzyme prouces ethyl (R)-mandelate from ethal benzoylformate) [Carboxydothermus hydrogenoformans]; enzyme exhibits reductase activity towards a broad spectrum of substrates including aliphatic linear, branched, and cyclic ketones, aromatic ketones, alpha-ketoesters, and beta-ketoesters. Both alpha- and beta-ketoesters serve as better substrates than ketones, but the enzymes shows a preference for alpha-ketoesters [Carboxydothermus hydrogenoformans, Carboxydothermus hydrogenoformans DSM 6008]
Cofactors: NADH (preferred over NADPH) [Carboxydothermus hydrogenoformans]; NADPH (about 10% of the activity with NADH) [Carboxydothermus hydrogenoformans]
KM: 5.3 mM for ethyl 2-oxopropanoate (pH 6.5, 50°C) [Carboxydothermus hydrogenoformans]
kcat: 3.97 s-1 for ethyl 2-oxopropanoate (pH 6.5, 50°C) [Carboxydothermus hydrogenoformans]
Subunits: x * 30000, SDS-PAGE and calculated [Carboxydothermus hydrogenoformans]
Molecular weight: 30000 Da (x * 30000, SDS-PAGE and calculated) [Carboxydothermus hydrogenoformans]
pH optimum: 6 [Carboxydothermus hydrogenoformans]
Temperature optimum: 70 °C [Carboxydothermus hydrogenoformans]
Organic solvents: Acetone (10% v/v, 30% residual activity) [Carboxydothermus hydrogenoformans]; DMSO (10% v/v, 50% residual activity) [Carboxydothermus hydrogenoformans]; Ethanol (10% v/v, 50% residual activity) [Carboxydothermus hydrogenoformans]; tetrahydrofuran (10% v/v, 25% residual activity) [Carboxydothermus hydrogenoformans]
Cloning: expression in Escherichia coli [Carboxydothermus hydrogenoformans]
Application: synthesis (ethyl benzoylformate is asymmetrically reduced by the purified enzyme, using an additional coupled NADH regeneration system, with 95% conversion and in an enantiomeric excess of 99.9%) [Carboxydothermus hydrogenoformans]
Names used: CHY1186 [Carboxydothermus hydrogenoformans]; SDR [Carboxydothermus hydrogenoformans]

Protsko, C.; Vieille, C.; Laivenieks, M.; Prasad, L.; Sanders, D.A.; Delbaere, L.T. Crystallization and preliminary X-ray diffraction analysis of the Thermoanaerobacter ethanolicus secondary alcohol dehydrogenase I86A mutant (2010), Acta Crystallogr. Sect. F, 66, 831-833.
Organisms: Thermoanaerobacter ethanolicus
Protein: P77990 (gene adhB, mutant I86A)
Natural substrates and products: (R)-1-phenylethanol + NAD+ <=> acetophenone + NADH + H+ (activity of mutant I886A, the wild-type enzyme is (S)-specific forming (S)-1-phenylethanol)
Cofactors: NAD+; NADH
Function: the mutation I86A allows large substituents to fit into the large pocket of I86ATeSADH, which corresponds to the small pocket in wild-type TeSADH, modeling of the stereopreference of TeSADH I86A
Variants: I86A (site-directed mutagensis, the secondary alcohol dehydrogenase I86A mutant is stereospecific for (R)-alcohols instead of (S)-alcohols, in contrast to the wild-type enzyme, the mutation I86A allows large substituents to fit into the large pocket of I86ATeSADH, which corresponds to the small pocket in wild-type TeSADH, modeling of the stereopreference of TeSADH I86A)
Subunits: tetramer (4 * 37590, sequence calculation, a tetramer formed by a dimer of dimers)
Molecular weight: 37590 Da (4 * 37590, sequence calculation, a tetramer formed by a dimer of dimers)
Crystal structure: purified recombinant His-tagged mutant I86A, hanging drop vapour diffusion, mixing of 0.002 ml of 8 mg/ml protein in 50 mM 2-(N-morpholino)ethanesulfonic acid, pH 6.6, 20 mM NaCl, 0.1 mM dithiothreitol, 0.1 mM ethylenediaminetetraacetic acid, and 2 mM (R)-1-phenylethanol, with 0.2% D-fructose 1,6-disphosphate trisodium salt octahydrate, 0.2% glycerol phosphate disodium salt hydrate, 0.2% O-phospho-L-serine, 0.2% O-phosphol-L-styrosine, 0.2% phytic acid sodium salt hydrate, 0.02 M HEPES sodium pH 6.8, and 0.002 ml reservoir solution containing 20% v/v PEG 400, 0.1 M Na HEPES, pH 7.0, room temperature, 6-12 h, X-ray diffraction structure determination and analysis, molecular replacement, modeling
Cloning: gene adhB, expression of mutant I86A in Escherichia coli HB101 (DE3) as protein C-terminally tagged with two methionines followed by Leu-Glu-His6
Purification: recombinant C-terminally His-tagged mutant I86A from Escherichia coli HB101 (DE3) by nickel affinity chromatography

Li, Y.; Xu, J.; Xu, Y. Deracemization of aryl secondary alcohols via enantioselective oxidation and stereoselective reduction with tandem whole-cell biocatalysts (2010), J. Mol. Catal. B, 64, 48-52.
Organisms: Microbacterium oxydans, Microbacterium oxydans ECU2010
Natural substrates and products: (R)-1-phenylethanol + NAD+ <=> acetophenone + NADH + H+ [Microbacterium oxydans, Microbacterium oxydans ECU2010]
Substrates and products: the enzyme catalyzes stereoselective oxidation of (R)-secondary alcohols to corresponding ketones [Microbacterium oxydans, Microbacterium oxydans ECU2010]
Cofactors: NAD+ [Microbacterium oxydans]; NADH [Microbacterium oxydans]
Application: synthesis (the enzyme can be used for stereospecific interconversion of (R)-1-phenylethanol and (S)-1-phenylethanol via the oxoform together with the (S)-specific secondary alcohol dehydrogenase using whole cells as biocatalysts that include the required cofactor regenration system, method, overview. Optically pure secondary alcohols are widely used in pharmaceuticals, flavors, agricultural chemicals and specialty materials) [Microbacterium oxydans]

Aggarwal, N.; Mandal, P.K.; Gautham, N.; Chadha, A. Expression, purification, crystallization and preliminary X-ray diffraction analysis of carbonyl reductase from Candida parapsilosis ATCC 7330 (2013), Acta Crystallogr. Sect. F, 69, 313-315.
Organisms: Candida parapsilosis, Candida parapsilosis ATCC 7330
Protein: CpCR (M4VRJ6) [Candida parapsilosis, Candida parapsilosis ATCC 7330]
Substrates and products: ethyl 4-phenyl-2-oxobutanoate + NADH + H+ -> ethyl (R)-4-phenyl-2-hydroxybutanoate (enzyme catalyzes NAD(P)H-dependent asymmetric reduction to the (R)-enantiomer; product: product is a precursor of angiotensin-converting enzyme inhibitors such as cilazapril and benazepril) [Candida parapsilosis, Candida parapsilosis ATCC 7330]
Crystal structure: to 1.86 A resolution, presence of a dimer in the asymmetric unit [Candida parapsilosis]
Cloning: expression in Escherichia coli [Candida parapsilosis]
Names used: CpCR [Candida parapsilosis]

Wang, N.Q.; Sun, J.; Huang, J.; Wang, P. Cloning, expression, and directed evolution of carbonyl reductase from Leifsonia xyli HS0904 with enhanced catalytic efficiency (2014), Appl. Microbiol. Biotechnol., 98, 8591-8601.
Organisms: Leifsonia xyli, Leifsonia xyli HS0904
Protein: sdr (T2FLN4) [Leifsonia xyli, Leifsonia xyli HS0904]
Substrates and products: 3,5-bis(trifluoromethyl)acetophenone + NADH + H+ -> (R)-[3,5-bis(trifluoromethyl)phenyl]ethanol + NAD+ [Leifsonia xyli, Leifsonia xyli HS0904]
KM: 0.025 mM for NADH (wild-type, pH 7.2, 30°C) [Leifsonia xyli]; 0.026 mM for NADH (mutant S154Y/L194I, pH 7.2, 30°C) [Leifsonia xyli]; 0.029 mM for NADH (mutant S154Y, pH 7.2, 30°C) [Leifsonia xyli]; 0.2 mM for 3,5-bis(trifluoromethyl)acetophenone (mutant S154Y, pH 7.2, 30°C) [Leifsonia xyli]; 0.32 mM for 3,5-bis(trifluoromethyl)acetophenone (mutant S154Y/L194I, pH 7.2, 30°C) [Leifsonia xyli]; 0.57 mM for 3,5-bis(trifluoromethyl)acetophenone (wild-type, pH 7.2, 30°C) [Leifsonia xyli]
kcat: 21.1 s-1 for 3,5-bis(trifluoromethyl)acetophenone (wild-type, pH 7.2, 30°C) [Leifsonia xyli]; 23.6 s-1 for NADH (wild-type, pH 7.2, 30°C) [Leifsonia xyli]; 26.6 s-1 for NADH (mutant S154Y, pH 7.2, 30°C) [Leifsonia xyli]; 89.2 s-1 for 3,5-bis(trifluoromethyl)acetophenone (mutant S154Y/L194I, pH 7.2, 30°C) [Leifsonia xyli]; 100 s-1 for NADH (mutant S154Y/L194I, pH 7.2, 30°C) [Leifsonia xyli]; 114 s-1 for 3,5-bis(trifluoromethyl)acetophenone (mutant S154Y, pH 7.2, 30°C) [Leifsonia xyli]
kcat/KM: 36.8 mM-1 s-1 for 3,5-bis(trifluoromethyl)acetophenone (wild-type, pH 7.2, 30°C) [Leifsonia xyli]; 277 mM-1 s-1 for 3,5-bis(trifluoromethyl)acetophenone (mutant S154Y/L194I, pH 7.2, 30°C) [Leifsonia xyli]; 463 mM-1 s-1 for 3,5-bis(trifluoromethyl)acetophenone (mutant S154Y, pH 7.2, 30°C) [Leifsonia xyli]; 944 mM-1 s-1 for NADH (wild-type, pH 7.2, 30°C) [Leifsonia xyli]; 3846 mM-1 s-1 for NADH (mutant S154Y/L194I, pH 7.2, 30°C) [Leifsonia xyli]; 4207 mM-1 s-1 for NADH (mutant S154Y, pH 7.2, 30°C) [Leifsonia xyli]
Variants: S154Y (mutant exhibits nearly 13fold, 5.4fold, and 2.3fold increase in kcat/Km value, kcat value, and specific activity toward 3,5-bis(trifluoromethyl)acetophenone) [Leifsonia xyli]; S154Y/L194I (180% of wild-type activity) [Leifsonia xyli]
Application: synthesis (using recombinant Escherichia coli cells expressing Sdr, a yield of 82.5% for (R)-[3,5-bis(trifluoromethyl)phenyl]ethanol can be achieved within 12 h at a substrate concentration of up to 1000 M) [Leifsonia xyli]
Names used: SDR [Leifsonia xyli]